ATP6V1G2-DDX39B (Homo sapiens): relations recorded in Comparative Toxicogenomics Database

ATP6V1G2-DDX39B is affected by doxorubicin [PMID 29803840]; fulvestrant [PMID 31601247]; testosterone [PMID 33359661].